PAS_chr1-1_0381 regulon (part 1 of 2)
Komagataella phaffii GS115, YEASTRACT+

Systematic name: PAS_chr1-1_0381
Product: bZIP transcription factor (ATF/CREB1 homolog) that regulates the unfolded protein response
Targets: 1214 genes: 0 with DNA binding evidence, 1214 with expression evidence, 0 with both
Sign: positive means that the factor raises the gene's expression

RNA-seq analysis - TF Over-expression vs WT (indirect evidence; Pincus 2014, PMID 25275008). Strain DPY003. Condition: Grown in complete medium [yeast extract, peptone, and 2% (wt/vol) dextrose; YPD] at 30 °C treated with 20 nM estradiol for 2 h. Transcription factor gene overexpressed. Genes negatively regulated (29):
PAS_chr1-3_0132, PAS_chr1-3_0215, PAS_chr1-1_0117, PAS_chr1-1_0212, PAS_chr1-4_0282, PAS_FragB_0067, PAS_chr2-1_0056, PAS_chr2-1_0103, PAS_chr2-1_0117, PAS_chr2-1_0173, PAS_chr2-1_0235, PAS_chr2-1_0236, PAS_chr2-1_0787, PAS_chr2-2_0408, PAS_chr2-2_0179, PAS_chr2-2_0148, PAS_chr3_0216, PAS_chr3_0286, PAS_chr3_0360, PAS_chr3_0516, PAS_chr3_0623, PAS_chr3_0932, PAS_chr4_0147, PAS_chr4_0298, PAS_chr4_0435,
PAS_chr4_0971, PAS_chr4_0830, PAS_chr4_0838, PAS_FragD_0011

RNA-seq analysis - TF Over-expression vs WT (indirect evidence; Pincus 2014, PMID 25275008). Strain DPY003. Condition: Grown in complete medium [yeast extract, peptone, and 2% (wt/vol) dextrose; YPD] at 30 °C treated with 10 nM estradiol for 2 h. Transcription factor gene overexpressed. Genes negatively regulated (12):
PAS_chr1-1_0490, PAS_chr1-4_0415, PAS_chr1-4_0534, PAS_chr2-1_0103, PAS_chr2-1_0235, PAS_chr2-1_0236, PAS_chr2-2_0179, PAS_chr3_0184, PAS_chr3_0623, PAS_chr3_0653, PAS_chr3_0759, PAS_chr3_0932

qRT-PCR - WT vs TF mutant (indirect evidence; PMID 37415818). Strain CBS7435. Condition: YPD. Genes positively regulated (1):
PAS_chr2-1_0140

qRT-PCR - WT vs TF mutant (indirect evidence; PMID 37415818). Strain CBS7435. Condition: YPD + 39ºC, 1h. Genes positively regulated (2):
PAS_chr2-1_0140, PAS_chr4_0844

qRT-PCR - WT vs TF mutant (indirect evidence; PMID 37415818). Strain CBS7435. Condition: YPD + DTT 10mM, 1h. Genes positively regulated (2):
PAS_chr2-1_0140, PAS_chr4_0844

RNA-seq analysis - TF Over-expression vs WT (indirect evidence; Pincus 2014, PMID 25275008). Strain DPY003. Condition: Grown in complete medium [yeast extract, peptone, and 2% (wt/vol) dextrose; YPD] at 30 °C treated with 5 µg/mL tunicamycin (Tm) for 4 h . Transcription factor gene overexpressed. Genes negatively regulated (491):
PAS_chr1-3_0017, PAS_chr1-3_0034, PAS_chr1-3_0056, PAS_chr1-3_0059, PAS_chr1-3_0068, PAS_chr1-3_0073, PAS_chr1-3_0079, PAS_chr1-3_0083, PAS_chr1-3_0085, PAS_chr1-3_0099, PAS_chr1-3_0101, PAS_chr1-3_0108, PAS_chr1-3_0110, PAS_chr1-3_0112, PAS_chr1-3_0115, PAS_chr1-3_0121, PAS_chr1-3_0123, PAS_chr1-3_0135, PAS_chr1-3_0300, PAS_chr1-3_0153, PAS_chr1-3_0157, PAS_chr1-3_0172, PAS_chr1-3_0178, PAS_chr1-3_0182, PAS_chr1-3_0188,
PAS_chr1-3_0191, PAS_chr1-3_0215, PAS_chr1-3_0220, PAS_chr1-3_0228, PAS_chr1-3_0241, PAS_chr1-1_0002, PAS_chr1-1_0004, PAS_chr1-1_0014, PAS_chr1-1_0021, PAS_chr1-1_0030, PAS_chr1-1_0034, PAS_chr1-1_0039, PAS_chr1-1_0046, PAS_chr1-1_0058, PAS_chr1-1_0061, PAS_chr1-1_0065, PAS_chr1-1_0076, PAS_chr1-1_0081, PAS_chr1-1_0088, PAS_chr1-1_0474, PAS_chr1-1_0119, PAS_chr1-1_0130, PAS_chr1-1_0145, PAS_chr1-1_0163, PAS_chr1-1_0179,
PAS_chr1-1_0183, PAS_chr1-1_0187, PAS_chr1-1_0189, PAS_chr1-1_0199, PAS_chr1-1_0203, PAS_chr1-1_0212, PAS_chr1-1_0216, PAS_chr1-1_0217, PAS_chr1-1_0219, PAS_chr1-1_0236, PAS_chr1-1_0242, PAS_chr1-1_0259, PAS_chr1-1_0262, PAS_chr1-1_0268, PAS_chr1-1_0270, PAS_chr1-1_0271, PAS_chr1-1_0282, PAS_chr1-1_0283, PAS_chr1-1_0493, PAS_chr1-1_0293, PAS_chr1-1_0296, PAS_chr1-1_0302, PAS_chr1-1_0329, PAS_chr1-1_0331, PAS_chr1-1_0332,
PAS_chr1-1_0337, PAS_chr1-1_0340, PAS_chr1-1_0341, PAS_chr1-1_0345, PAS_chr1-1_0358, PAS_chr1-1_0364, PAS_chr1-1_0382, PAS_chr1-1_0390, PAS_chr1-1_0409, PAS_chr1-1_0411, PAS_chr1-1_0414, PAS_chr1-1_0420, PAS_chr1-1_0432, PAS_chr1-1_0439, PAS_chr1-1_0443, PAS_chr1-1_0446, PAS_chr1-4_0007, PAS_chr1-4_0019, PAS_chr1-4_0040, PAS_chr1-4_0047, PAS_chr1-4_0063, PAS_chr1-4_0090, PAS_chr1-4_0098, PAS_chr1-4_0106, PAS_chr1-4_0108,
PAS_chr1-4_0140, PAS_chr1-4_0148, PAS_chr1-4_0176, PAS_chr1-4_0188, PAS_chr1-4_0199, PAS_chr1-4_0693, PAS_chr1-4_0206, PAS_chr1-4_0210, PAS_chr1-4_0211, PAS_chr1-4_0218, PAS_chr1-4_0220, PAS_chr1-4_0663, PAS_chr1-4_0234, PAS_chr1-4_0235, PAS_chr1-4_0237, PAS_chr1-4_0239, PAS_chr1-4_0244, PAS_chr1-4_0664, PAS_chr1-4_0268, PAS_chr1-4_0275, PAS_chr1-4_0276, PAS_chr1-4_0285, PAS_chr1-4_0297, PAS_chr1-4_0311, PAS_chr1-4_0324,
PAS_chr1-4_0328, PAS_chr1-4_0342, PAS_chr1-4_0344, PAS_chr1-4_0352, PAS_chr1-4_0353, PAS_chr1-4_0354, PAS_chr1-4_0355, PAS_chr1-4_0356, PAS_chr1-4_0360, PAS_chr1-4_0367, PAS_chr1-4_0374, PAS_chr1-4_0394, PAS_chr1-4_0403, PAS_chr1-4_0412, PAS_chr1-4_0415, PAS_chr1-4_0422, PAS_chr1-4_0680, PAS_chr1-4_0450, PAS_chr1-4_0457, PAS_chr1-4_0463, PAS_chr1-4_0469, PAS_chr1-4_0471, PAS_chr1-4_0475, PAS_chr1-4_0480, PAS_chr1-4_0490,
PAS_chr1-4_0491, PAS_chr1-4_0493, PAS_chr1-4_0506, PAS_chr1-4_0519, PAS_chr1-4_0686, PAS_chr1-4_0527, PAS_chr1-4_0539, PAS_chr1-4_0551, PAS_chr1-4_0589, PAS_chr1-4_0614, PAS_chr1-4_0633, PAS_chr1-4_0642, PAS_c121_0005, PAS_c121_0015, PAS_FragB_0036, PAS_FragB_0053, PAS_FragB_0064, PAS_FragB_0067, PAS_chr2-1_0022, PAS_chr2-1_0030, PAS_chr2-1_0052, PAS_chr2-1_0056, PAS_chr2-1_0086, PAS_chr2-1_0087, PAS_chr2-1_0090,
PAS_chr2-1_0102, PAS_chr2-1_0103, PAS_chr2-1_0105, PAS_chr2-1_0160, PAS_chr2-1_0222, PAS_chr2-1_0234, PAS_chr2-1_0235, PAS_chr2-1_0238, PAS_chr2-1_0245, PAS_chr2-1_0267, PAS_chr2-1_0283, PAS_chr2-1_0346, PAS_chr2-1_0355, PAS_chr2-1_0357, PAS_chr2-1_0361, PAS_chr2-1_0364, PAS_chr2-1_0376, PAS_chr2-1_0378, PAS_chr2-1_0380, PAS_chr2-1_0388, PAS_chr2-1_0402, PAS_chr2-1_0833, PAS_chr2-1_0428, PAS_chr2-1_0429, PAS_chr2-1_0437,
PAS_chr2-1_0450, PAS_chr2-1_0849, PAS_chr2-1_0850, PAS_chr2-1_0481, PAS_chr2-1_0482, PAS_chr2-1_0483, PAS_chr2-1_0486, PAS_chr2-1_0851, PAS_chr2-1_0508, PAS_chr2-1_0520, PAS_chr2-1_0522, PAS_chr2-1_0554, PAS_chr2-1_0861, PAS_chr2-1_0584, PAS_chr2-1_0868, PAS_chr2-1_0615, PAS_chr2-1_0634, PAS_chr2-1_0648, PAS_chr2-1_0658, PAS_chr2-1_0660, PAS_chr2-1_0678, PAS_chr2-1_0683, PAS_chr2-1_0694, PAS_chr2-1_0728, PAS_chr2-1_0741,
PAS_chr2-1_0755, PAS_chr2-1_0773, PAS_chr2-1_0777, PAS_chr2-1_0779, PAS_chr2-1_0783, PAS_chr2-1_0787, PAS_chr2-1_0891, PAS_chr2-2_0434, PAS_chr2-2_0420, PAS_chr2-2_0413, PAS_chr2-2_0412, PAS_chr2-2_0408, PAS_chr2-2_0400, PAS_chr2-2_0387, PAS_chr2-2_0379, PAS_chr2-2_0360, PAS_chr2-2_0350, PAS_chr2-2_0349, PAS_chr2-2_0329, PAS_chr2-2_0326, PAS_chr2-2_0309, PAS_chr2-2_0301, PAS_chr2-2_0291, PAS_chr2-2_0259, PAS_chr2-2_0257,
PAS_chr2-2_0242, PAS_chr2-2_0230, PAS_chr2-2_0229, PAS_chr2-2_0202, PAS_chr2-2_0472, PAS_chr2-2_0196, PAS_chr2-2_0193, PAS_chr2-2_0179, PAS_chr2-2_0162, PAS_chr2-2_0149, PAS_chr2-2_0144, PAS_chr2-2_0142, PAS_chr2-2_0130, PAS_chr2-2_0461, PAS_chr2-2_0109, PAS_chr2-2_0106, PAS_chr2-2_0099, PAS_chr2-2_0094, PAS_chr2-2_0086, PAS_chr2-2_0083, PAS_chr2-2_0074, PAS_chr2-2_0065, PAS_chr2-2_0064, PAS_chr2-2_0061, PAS_chr2-2_0055,
PAS_chr2-2_0054, PAS_chr2-2_0044, PAS_chr3_0038, PAS_chr3_0053, PAS_chr3_0054, PAS_chr3_0065, PAS_chr3_0073, PAS_chr3_0091, PAS_chr3_0092, PAS_chr3_0094, PAS_chr3_0110, PAS_chr3_0112, PAS_chr3_0113, PAS_chr3_0131, PAS_chr3_0157, PAS_chr3_0160, PAS_chr3_0165, PAS_chr3_0177, PAS_chr3_0181, PAS_chr3_0194, PAS_chr3_0204, PAS_chr3_0207, PAS_chr3_0212, PAS_chr3_0216, PAS_chr3_0220,
PAS_chr3_0221, PAS_chr3_0232, PAS_chr3_0233, PAS_chr3_0243, PAS_chr3_0250, PAS_chr3_0285, PAS_chr3_0286, PAS_chr3_0292, PAS_chr3_1176, PAS_chr3_0331, PAS_chr3_0335, PAS_chr3_0340, PAS_chr3_0344, PAS_chr3_0381, PAS_chr3_1185, PAS_chr3_0398, PAS_chr3_0413, PAS_chr3_1189, PAS_chr3_0426, PAS_chr3_0428, PAS_chr3_0433, PAS_chr3_0466, PAS_chr3_0471, PAS_chr3_0480, PAS_chr3_0495,
PAS_chr3_0507, PAS_chr3_0511, PAS_chr3_0516, PAS_chr3_1197, PAS_chr3_0544, PAS_chr3_0547, PAS_chr3_0573, PAS_chr3_0574, PAS_chr3_0584, PAS_chr3_1200, PAS_chr3_0588, PAS_chr3_0595, PAS_chr3_0596, PAS_chr3_0608, PAS_chr3_0616, PAS_chr3_0623, PAS_chr3_0627, PAS_chr3_0651, PAS_chr3_0672, PAS_chr3_0683, PAS_chr3_0684, PAS_chr3_0707, PAS_chr3_0721, PAS_chr3_0722, PAS_chr3_0728,
PAS_chr3_0731, PAS_chr3_0738, PAS_chr3_0745, PAS_chr3_0756, PAS_chr3_0757, PAS_chr3_0759, PAS_chr3_0762, PAS_chr3_0763, PAS_chr3_0782, PAS_chr3_0816, PAS_chr3_0817, PAS_chr3_0818, PAS_chr3_0823, PAS_chr3_0880, PAS_chr3_0883, PAS_chr3_0887, PAS_chr3_0891, PAS_chr3_0899, PAS_chr3_0903, PAS_chr3_1239, PAS_chr3_1242, PAS_chr3_0949, PAS_chr3_0957, PAS_chr3_0991, PAS_chr3_0994,
PAS_chr3_1247, PAS_chr3_1036, PAS_chr3_1040, PAS_chr3_1041, PAS_chr3_1057, PAS_chr3_1058, PAS_chr3_1072, PAS_chr3_1093, PAS_chr3_1100, PAS_chr3_1101, PAS_chr3_1103, PAS_chr3_1133, PAS_chr3_1135, PAS_chr3_1138, PAS_c131_0011, PAS_chr4_0021, PAS_chr4_0030, PAS_chr4_0038, PAS_chr4_0041, PAS_chr4_0063, PAS_chr4_0094, PAS_chr4_0098, PAS_chr4_0102, PAS_chr4_0123, PAS_chr4_0127,
PAS_chr4_0131, PAS_chr4_0139, PAS_chr4_0140, PAS_chr4_0148, PAS_chr4_0150, PAS_chr4_0164, PAS_chr4_0178, PAS_chr4_0179, PAS_chr4_0180, PAS_chr4_0185, PAS_chr4_0201, PAS_chr4_0205, PAS_chr4_0208, PAS_chr4_0211, PAS_chr4_0217, PAS_chr4_0226, PAS_chr4_0930, PAS_chr4_0228, PAS_chr4_0231, PAS_chr4_0246, PAS_chr4_0249, PAS_chr4_0267, PAS_chr4_0274, PAS_chr4_0278, PAS_chr4_0285,
PAS_chr4_0290, PAS_chr4_0292, PAS_chr4_0348, PAS_chr4_0353, PAS_chr4_0374, PAS_chr4_0393, PAS_chr4_0412, PAS_chr4_0413, PAS_chr4_0414, PAS_chr4_0415, PAS_chr4_0419, PAS_chr4_0423, PAS_chr4_0434, PAS_chr4_0445, PAS_chr4_0456, PAS_chr4_0464, PAS_chr4_0966, PAS_chr4_0512, PAS_chr4_0514, PAS_chr4_0516, PAS_chr4_0524, PAS_chr4_0972, PAS_chr4_0537, PAS_chr4_0566, PAS_chr4_0613,
PAS_chr4_0645, PAS_chr4_0647, PAS_chr4_0653, PAS_chr4_0661, PAS_chr4_0667, PAS_chr4_0980, PAS_chr4_0669, PAS_chr4_0674, PAS_chr4_0982, PAS_chr4_0697, PAS_chr4_0701, PAS_chr4_0716, PAS_chr4_0717, PAS_chr4_0728, PAS_chr4_0747, PAS_chr4_0778, PAS_chr4_0785, PAS_chr4_0786, PAS_chr4_0788, PAS_chr4_0994, PAS_chr4_0796, PAS_chr4_0803, PAS_chr4_0806, PAS_chr4_0808, PAS_chr4_0812,
PAS_chr4_0814, PAS_chr4_0826, PAS_chr4_0832, PAS_chr4_0838, PAS_chr4_0999, PAS_chr4_0872, PAS_chr4_0885, PAS_chr4_0891, PAS_chr4_0896, PAS_chr4_0901, PAS_chr4_0904, PAS_chr4_0906, PAS_FragD_0014, PAS_FragD_0013, PAS_FragD_0011, PAS_FragD_0003

RNA-seq analysis - TF Over-expression vs WT (indirect evidence; Pincus 2014, PMID 25275008). Strain DPY003. Condition: Grown in complete medium [yeast extract, peptone, and 2% (wt/vol) dextrose; YPD] at 30 °C treated with 5 mM DTT for 4 h . Transcription factor gene overexpressed. Genes positively regulated (288):
PAS_chr1-3_0023, PAS_chr1-3_0029, PAS_chr1-3_0063, PAS_chr1-3_0299, PAS_chr1-3_0125, PAS_chr1-3_0134, PAS_chr1-3_0174, PAS_chr1-3_0208, PAS_chr1-3_0216, PAS_chr1-3_0218, PAS_chr1-3_0229, PAS_chr1-1_0010, PAS_chr1-1_0011, PAS_chr1-1_0056, PAS_chr1-1_0084, PAS_chr1-1_0086, PAS_chr1-1_0107, PAS_chr1-1_0155, PAS_chr1-1_0226, PAS_chr1-1_0237, PAS_chr1-1_0249, PAS_chr1-1_0261, PAS_chr1-1_0274, PAS_chr1-1_0276, PAS_chr1-1_0280,
PAS_chr1-1_0286, PAS_chr1-1_0298, PAS_chr1-1_0301, PAS_chr1-1_0338, PAS_chr1-1_0357, PAS_chr1-1_0360, PAS_chr1-1_0377, PAS_chr1-4_0009, PAS_chr1-4_0021, PAS_chr1-4_0067, PAS_chr1-4_0083, PAS_chr1-4_0099, PAS_chr1-4_0116, PAS_chr1-4_0139, PAS_chr1-4_0141, PAS_chr1-4_0143, PAS_chr1-4_0164, PAS_chr1-4_0167, PAS_chr1-4_0659, PAS_chr1-4_0179, PAS_chr1-4_0264, PAS_chr1-4_0697, PAS_chr1-4_0698, PAS_chr1-4_0310, PAS_chr1-4_0317,
PAS_chr1-4_0357, PAS_chr1-4_0361, PAS_chr1-4_0674, PAS_chr1-4_0392, PAS_chr1-4_0393, PAS_chr1-4_0414, PAS_chr1-4_0428, PAS_chr1-4_0513, PAS_chr1-4_0522, PAS_chr1-4_0548, PAS_chr1-4_0549, PAS_chr1-4_0586, PAS_chr1-4_0599, PAS_chr1-4_0607, PAS_chr1-4_0627, PAS_chr1-4_0646, PAS_FragB_0061, PAS_chr2-1_0016, PAS_chr2-1_0038, PAS_chr2-1_0060, PAS_chr2-1_0073, PAS_chr2-1_0117, PAS_chr2-1_0811, PAS_chr2-1_0140, PAS_chr2-1_0151,
PAS_chr2-1_0175, PAS_chr2-1_0815, PAS_chr2-1_0203, PAS_chr2-1_0204, PAS_chr2-1_0209, PAS_chr2-1_0236, PAS_chr2-1_0248, PAS_chr2-1_0263, PAS_chr2-1_0270, PAS_chr2-1_0273, PAS_chr2-1_0287, PAS_chr2-1_0315, PAS_chr2-1_0320, PAS_chr2-1_0333, PAS_chr2-1_0834, PAS_chr2-1_0424, PAS_chr2-1_0433, PAS_chr2-1_0448, PAS_chr2-1_0453, PAS_chr2-1_0487, PAS_chr2-1_0498, PAS_chr2-1_0514, PAS_chr2-1_0535, PAS_chr2-1_0536, PAS_chr2-1_0545,
PAS_chr2-1_0552, PAS_chr2-1_0556, PAS_chr2-1_0568, PAS_chr2-1_0580, PAS_chr2-1_0582, PAS_chr2-1_0589, PAS_chr2-1_0604, PAS_chr2-1_0605, PAS_chr2-1_0626, PAS_chr2-1_0630, PAS_chr2-1_0633, PAS_chr2-1_0640, PAS_chr2-1_0657, PAS_chr2-1_0876, PAS_chr2-1_0671, PAS_chr2-1_0672, PAS_chr2-1_0692, PAS_chr2-1_0732, PAS_chr2-1_0736, PAS_chr2-1_0774, PAS_chr2-1_0775, PAS_chr2-1_0776, PAS_chr2-1_0889, PAS_chr2-1_0794, PAS_chr2-2_0407,
PAS_chr2-2_0391, PAS_chr2-2_0351, PAS_chr2-2_0346, PAS_chr2-2_0344, PAS_chr2-2_0320, PAS_chr2-2_0317, PAS_chr2-2_0303, PAS_chr2-2_0299, PAS_chr2-2_0298, PAS_chr2-2_0287, PAS_chr2-2_0273, PAS_chr2-2_0252, PAS_chr2-2_0234, PAS_chr2-2_0220, PAS_chr2-2_0210, PAS_chr2-2_0173, PAS_chr2-2_0166, PAS_chr2-2_0157, PAS_chr2-2_0144, PAS_chr2-2_0143, PAS_chr2-2_0138, PAS_chr2-2_0116, PAS_chr2-2_0113, PAS_chr2-2_0111, PAS_chr2-2_0101,
PAS_chr2-2_0076, PAS_chr2-2_0067, PAS_chr2-2_0059, PAS_chr2-2_0033, PAS_chr2-2_0032, PAS_chr2-2_0027, PAS_chr2-2_0015, PAS_chr3_0058, PAS_chr3_0069, PAS_chr3_0074, PAS_chr3_0118, PAS_chr3_0120, PAS_chr3_0132, PAS_chr3_1162, PAS_chr3_0228, PAS_chr3_0230, PAS_chr3_0238, PAS_chr3_0264, PAS_chr3_0272, PAS_chr3_0273, PAS_chr3_0277, PAS_chr3_0308, PAS_chr3_0313, PAS_chr3_0330, PAS_chr3_0339,
PAS_chr3_0361, PAS_chr3_0369, PAS_chr3_0384, PAS_chr3_0397, PAS_chr3_0407, PAS_chr3_0410, PAS_chr3_0414, PAS_chr3_0438, PAS_chr3_0451, PAS_chr3_0469, PAS_chr3_0475, PAS_chr3_0489, PAS_chr3_0508, PAS_chr3_0531, PAS_chr3_0543, PAS_chr3_0570, PAS_chr3_0579, PAS_chr3_0604, PAS_chr3_0614, PAS_chr3_0631, PAS_chr3_0640, PAS_chr3_0648, PAS_chr3_0670, PAS_chr3_1210, PAS_chr3_0709,
PAS_chr3_0725, PAS_chr3_0729, PAS_chr3_0742, PAS_chr3_0744, PAS_chr3_0776, PAS_chr3_0777, PAS_chr3_0779, PAS_chr3_0792, PAS_chr3_0838, PAS_chr3_0842, PAS_chr3_0859, PAS_chr3_0861, PAS_chr3_0868, PAS_chr3_0888, PAS_chr3_0896, PAS_chr3_0905, PAS_chr3_0914, PAS_chr3_0924, PAS_chr3_1240, PAS_chr3_0930, PAS_chr3_0944, PAS_chr3_0964, PAS_chr3_0965, PAS_chr3_0975, PAS_chr3_1014,
PAS_chr3_1018, PAS_chr3_1021, PAS_chr3_1037, PAS_chr3_1056, PAS_chr3_1068, PAS_chr3_1087, PAS_chr3_1115, PAS_chr3_1257, PAS_c131_0001, PAS_c131_0002, PAS_c131_0017, PAS_chr4_0022, PAS_chr4_0039, PAS_chr4_0074, PAS_chr4_0076, PAS_chr4_0104, PAS_chr4_0153, PAS_chr4_0166, PAS_chr4_0182, PAS_chr4_0191, PAS_chr4_0218, PAS_chr4_0270, PAS_chr4_0319, PAS_chr4_0342, PAS_chr4_0396,
PAS_chr4_0401, PAS_chr4_0407, PAS_chr4_0416, PAS_chr4_0459, PAS_chr4_0460, PAS_chr4_0483, PAS_chr4_0487, PAS_chr4_0496, PAS_chr4_0500, PAS_chr4_0555, PAS_chr4_0559, PAS_chr4_0578, PAS_chr4_0579, PAS_chr4_0580, PAS_chr4_0593, PAS_chr4_0606, PAS_chr4_0618, PAS_chr4_0622, PAS_chr4_0624, PAS_chr4_0627, PAS_chr4_0649, PAS_chr4_0692, PAS_chr4_0704, PAS_chr4_0741, PAS_chr4_0746,
PAS_chr4_0762, PAS_chr4_0775, PAS_chr4_0790, PAS_chr4_0996, PAS_chr4_0816, PAS_chr4_0824, PAS_chr4_0842, PAS_chr4_0844, PAS_chr4_0849, PAS_chr4_0859, PAS_chr4_0875, PAS_FragD_0027, PAS_FragD_0025

RNA-seq analysis - TF Over-expression vs WT (indirect evidence; Pincus 2014, PMID 25275008). Strain DPY003. Condition: Grown in complete medium [yeast extract, peptone, and 2% (wt/vol) dextrose; YPD] at 30 °C treated with 5 µg/mL tunicamycin (Tm) for 4 h . Transcription factor gene overexpressed. Genes positively regulated (305):
PAS_chr1-3_0024, PAS_chr1-3_0029, PAS_chr1-3_0055, PAS_chr1-3_0063, PAS_chr1-3_0125, PAS_chr1-3_0126, PAS_chr1-3_0134, PAS_chr1-3_0174, PAS_chr1-3_0192, PAS_chr1-3_0208, PAS_chr1-3_0216, PAS_chr1-3_0218, PAS_chr1-3_0250, PAS_chr1-3_0261, PAS_chr1-1_0010, PAS_chr1-1_0011, PAS_chr1-1_0040, PAS_chr1-1_0056, PAS_chr1-1_0067, PAS_chr1-1_0084, PAS_chr1-1_0105, PAS_chr1-1_0155, PAS_chr1-1_0181, PAS_chr1-1_0226, PAS_chr1-1_0237,
PAS_chr1-1_0261, PAS_chr1-1_0276, PAS_chr1-1_0279, PAS_chr1-1_0280, PAS_chr1-1_0286, PAS_chr1-1_0290, PAS_chr1-1_0298, PAS_chr1-1_0301, PAS_chr1-1_0338, PAS_chr1-1_0357, PAS_chr1-1_0360, PAS_chr1-1_0377, PAS_chr1-1_0392, PAS_chr1-4_0009, PAS_chr1-4_0020, PAS_chr1-4_0021, PAS_chr1-4_0025, PAS_chr1-4_0064, PAS_chr1-4_0067, PAS_chr1-4_0083, PAS_chr1-4_0094, PAS_chr1-4_0099, PAS_chr1-4_0116, PAS_chr1-4_0126, PAS_chr1-4_0139,
PAS_chr1-4_0141, PAS_chr1-4_0143, PAS_chr1-4_0164, PAS_chr1-4_0175, PAS_chr1-4_0185, PAS_chr1-4_0264, PAS_chr1-4_0697, PAS_chr1-4_0698, PAS_chr1-4_0317, PAS_chr1-4_0357, PAS_chr1-4_0361, PAS_chr1-4_0674, PAS_chr1-4_0393, PAS_chr1-4_0413, PAS_chr1-4_0419, PAS_chr1-4_0428, PAS_chr1-4_0513, PAS_chr1-4_0522, PAS_chr1-4_0548, PAS_chr1-4_0549, PAS_chr1-4_0555, PAS_chr1-4_0599, PAS_chr1-4_0607, PAS_chr1-4_0627, PAS_chr1-4_0646,
PAS_chr2-1_0016, PAS_chr2-1_0060, PAS_chr2-1_0061, PAS_chr2-1_0073, PAS_chr2-1_0110, PAS_chr2-1_0811, PAS_chr2-1_0140, PAS_chr2-1_0164, PAS_chr2-1_0175, PAS_chr2-1_0815, PAS_chr2-1_0188, PAS_chr2-1_0200, PAS_chr2-1_0203, PAS_chr2-1_0204, PAS_chr2-1_0207, PAS_chr2-1_0209, PAS_chr2-1_0251, PAS_chr2-1_0258, PAS_chr2-1_0263, PAS_chr2-1_0270, PAS_chr2-1_0287, PAS_chr2-1_0311, PAS_chr2-1_0315, PAS_chr2-1_0320, PAS_chr2-1_0333,
PAS_chr2-1_0358, PAS_chr2-1_0392, PAS_chr2-1_0834, PAS_chr2-1_0424, PAS_chr2-1_0433, PAS_chr2-1_0448, PAS_chr2-1_0453, PAS_chr2-1_0498, PAS_chr2-1_0514, PAS_chr2-1_0532, PAS_chr2-1_0543, PAS_chr2-1_0545, PAS_chr2-1_0552, PAS_chr2-1_0568, PAS_chr2-1_0580, PAS_chr2-1_0589, PAS_chr2-1_0601, PAS_chr2-1_0611, PAS_chr2-1_0626, PAS_chr2-1_0630, PAS_chr2-1_0640, PAS_chr2-1_0644, PAS_chr2-1_0876, PAS_chr2-1_0671, PAS_chr2-1_0672,
PAS_chr2-1_0736, PAS_chr2-1_0774, PAS_chr2-1_0775, PAS_chr2-1_0889, PAS_chr2-1_0784, PAS_chr2-1_0794, PAS_chr2-2_0415, PAS_chr2-2_0496, PAS_chr2-2_0407, PAS_chr2-2_0351, PAS_chr2-2_0346, PAS_chr2-2_0344, PAS_chr2-2_0320, PAS_chr2-2_0317, PAS_chr2-2_0314, PAS_chr2-2_0303, PAS_chr2-2_0299, PAS_chr2-2_0298, PAS_chr2-2_0287, PAS_chr2-2_0273, PAS_chr2-2_0267, PAS_chr2-2_0234, PAS_chr2-2_0220, PAS_chr2-2_0212, PAS_chr2-2_0210,
PAS_chr2-2_0173, PAS_chr2-2_0166, PAS_chr2-2_0143, PAS_chr2-2_0138, PAS_chr2-2_0113, PAS_chr2-2_0101, PAS_chr2-2_0092, PAS_chr2-2_0076, PAS_chr2-2_0067, PAS_chr2-2_0059, PAS_chr2-2_0053, PAS_chr2-2_0453, PAS_chr2-2_0033, PAS_chr2-2_0032, PAS_chr2-2_0027, PAS_chr2-2_0015, PAS_chr3_0022, PAS_chr3_0057, PAS_chr3_0058, PAS_chr3_0074, PAS_chr3_0118, PAS_chr3_0120, PAS_chr3_0127, PAS_chr3_0132, PAS_chr3_0140,
PAS_chr3_1162, PAS_chr3_1163, PAS_chr3_0228, PAS_chr3_0264, PAS_chr3_0272, PAS_chr3_0273, PAS_chr3_0277, PAS_chr3_0313, PAS_chr3_0339, PAS_chr3_0354, PAS_chr3_0361, PAS_chr3_0384, PAS_chr3_0407, PAS_chr3_0410, PAS_chr3_0414, PAS_chr3_0438, PAS_chr3_0469, PAS_chr3_0475, PAS_chr3_0476, PAS_chr3_1194, PAS_chr3_0489, PAS_chr3_0508, PAS_chr3_0521, PAS_chr3_0531, PAS_chr3_0543,
PAS_chr3_0561, PAS_chr3_0570, PAS_chr3_0578, PAS_chr3_0579, PAS_chr3_0604, PAS_chr3_0614, PAS_chr3_0640, PAS_chr3_0648, PAS_chr3_0670, PAS_chr3_0674, PAS_chr3_1210, PAS_chr3_0709, PAS_chr3_0725, PAS_chr3_0729, PAS_chr3_0742, PAS_chr3_0744, PAS_chr3_0749, PAS_chr3_0776, PAS_chr3_0777, PAS_chr3_0779, PAS_chr3_0792, PAS_chr3_0838, PAS_chr3_0842, PAS_chr3_0844, PAS_chr3_0859,
PAS_chr3_0861, PAS_chr3_0868, PAS_chr3_0905, PAS_chr3_0924, PAS_chr3_1240, PAS_chr3_0930, PAS_chr3_0964, PAS_chr3_0965, PAS_chr3_0967, PAS_chr3_0975, PAS_chr3_0996, PAS_chr3_1012, PAS_chr3_1014, PAS_chr3_1018, PAS_chr3_1021, PAS_chr3_1037, PAS_chr3_1068, PAS_chr3_1115, PAS_chr3_1257, PAS_c131_0001, PAS_c131_0002, PAS_chr4_0019, PAS_chr4_0022, PAS_chr4_0039, PAS_chr4_0065,
PAS_chr4_0074, PAS_chr4_0076, PAS_chr4_0104, PAS_chr4_0136, PAS_chr4_0182, PAS_chr4_0191, PAS_chr4_0251, PAS_chr4_0270, PAS_chr4_0272, PAS_chr4_0319, PAS_chr4_0950, PAS_chr4_0395, PAS_chr4_0396, PAS_chr4_0401, PAS_chr4_0407, PAS_chr4_0416, PAS_chr4_0421, PAS_chr4_0453, PAS_chr4_0460, PAS_chr4_0483, PAS_chr4_0487, PAS_chr4_0500, PAS_chr4_0542, PAS_chr4_0555, PAS_chr4_0559,
PAS_chr4_0578, PAS_chr4_0579, PAS_chr4_0593, PAS_chr4_0606, PAS_chr4_0618, PAS_chr4_0622, PAS_chr4_0623, PAS_chr4_0624, PAS_chr4_0627, PAS_chr4_0649, PAS_chr4_0704, PAS_chr4_0721, PAS_chr4_0730, PAS_chr4_0737, PAS_chr4_0741, PAS_chr4_0746, PAS_chr4_0762, PAS_chr4_0770, PAS_chr4_0790, PAS_chr4_0996, PAS_chr4_0816, PAS_chr4_0824, PAS_chr4_0998, PAS_chr4_0842, PAS_chr4_0844,
PAS_chr4_0859, PAS_chr4_0875, PAS_chr4_0903, PAS_FragD_0027, PAS_FragD_0015

RNA-seq analysis - TF Over-expression vs WT (indirect evidence; Pincus 2014, PMID 25275008). Strain DPY003. Condition: Grown in complete medium [yeast extract, peptone, and 2% (wt/vol) dextrose; YPD] at 30 °C treated with 5 nM estradiol for 2 h. Transcription factor gene overexpressed. Genes negatively regulated (153):
PAS_chr1-3_0026, PAS_chr1-3_0030, PAS_chr1-3_0054, PAS_chr1-3_0081, PAS_chr1-3_0090, PAS_chr1-3_0091, PAS_chr1-3_0143, PAS_chr1-3_0306, PAS_chr1-3_0243, PAS_chr1-3_0246, PAS_chr1-3_0258, PAS_chr1-3_0309, PAS_chr1-1_0039, PAS_chr1-1_0049, PAS_chr1-1_0074, PAS_chr1-1_0143, PAS_chr1-1_0152, PAS_chr1-1_0171, PAS_chr1-1_0480, PAS_chr1-1_0238, PAS_chr1-1_0245, PAS_chr1-1_0268, PAS_chr1-1_0490, PAS_chr1-1_0493, PAS_chr1-1_0336,
PAS_chr1-1_0371, PAS_chr1-1_0374, PAS_chr1-1_0416, PAS_chr1-1_0438, PAS_chr1-1_0444, PAS_chr1-1_0448, PAS_chr1-4_0059, PAS_chr1-4_0654, PAS_chr1-4_0084, PAS_chr1-4_0133, PAS_chr1-4_0193, PAS_chr1-4_0216, PAS_chr1-4_0222, PAS_chr1-4_0230, PAS_chr1-4_0286, PAS_chr1-4_0341, PAS_chr1-4_0365, PAS_chr1-4_0415, PAS_chr1-4_0424, PAS_chr1-4_0498, PAS_chr1-4_0585, PAS_chr1-4_0600, PAS_chr1-4_0623, PAS_c121_0011, PAS_FragB_0004,
PAS_FragB_0007, PAS_FragB_0063, PAS_chr2-1_0039, PAS_chr2-1_0807, PAS_chr2-1_0080, PAS_chr2-1_0110, PAS_chr2-1_0137, PAS_chr2-1_0151, PAS_chr2-1_0152, PAS_chr2-1_0179, PAS_chr2-1_0213, PAS_chr2-1_0224, PAS_chr2-1_0230, PAS_chr2-1_0234, PAS_chr2-1_0244, PAS_chr2-1_0285, PAS_chr2-1_0301, PAS_chr2-1_0322, PAS_chr2-1_0331, PAS_chr2-1_0345, PAS_chr2-1_0356, PAS_chr2-1_0357, PAS_chr2-1_0416, PAS_chr2-1_0440, PAS_chr2-1_0480,
PAS_chr2-1_0500, PAS_chr2-1_0559, PAS_chr2-1_0605, PAS_chr2-1_0610, PAS_chr2-1_0629, PAS_chr2-1_0891, PAS_chr2-2_0433, PAS_chr2-2_0383, PAS_chr2-2_0372, PAS_chr2-2_0363, PAS_chr2-2_0311, PAS_chr2-2_0297, PAS_chr2-2_0487, PAS_chr2-2_0239, PAS_chr2-2_0472, PAS_chr2-2_0086, PAS_chr2-2_0455, PAS_chr2-2_0013, PAS_chr3_0057, PAS_chr3_0087, PAS_chr3_0156, PAS_chr3_0224, PAS_chr3_1175, PAS_chr3_0331, PAS_chr3_0360,
PAS_chr3_1186, PAS_chr3_0433, PAS_chr3_0438, PAS_chr3_1191, PAS_chr3_0466, PAS_chr3_0480, PAS_chr3_0512, PAS_chr3_0521, PAS_chr3_0579, PAS_chr3_0600, PAS_chr3_0609, PAS_chr3_0623, PAS_chr3_0698, PAS_chr3_0703, PAS_chr3_0706, PAS_chr3_0727, PAS_chr3_0737, PAS_chr3_0832, PAS_chr3_0851, PAS_chr3_0874, PAS_chr3_0903, PAS_chr3_0965, PAS_chr3_0977, PAS_chr3_0978, PAS_chr3_0998,
PAS_chr3_1012, PAS_chr3_1064, PAS_chr3_1070, PAS_chr3_1110, PAS_chr3_1118, PAS_chr3_1133, PAS_chr3_1134, PAS_c131_0005, PAS_c131_0016, PAS_chr4_0011, PAS_chr4_0019, PAS_chr4_0033, PAS_chr4_0073, PAS_chr4_0147, PAS_chr4_0244, PAS_chr4_0298, PAS_chr4_0944, PAS_chr4_0326, PAS_chr4_0369, PAS_chr4_0438, PAS_chr4_0979, PAS_chr4_0679, PAS_chr4_0692, PAS_chr4_0766, PAS_chr4_0781,
